TMEM255A (Homo sapiens): relations recorded in Comparative Toxicogenomics Database
Pathway Commons computed the links between genes from records about chemicals. Many just mean that two genes share a chemical or a treatment in the cited papers.

TMEM255A has its expression controlled by NOG [PMID 27188386]; TGFB1 [PMID 30165855].
TMEM255A is affected by 17beta-estradiol [PMID 30165855]; 2,2',4,4'-Tetrabromodiphenyl ether [PMID 19095052]; Aflatoxin B2 alpha [PMID 30157460]; Didecyldimethylammonium [PMID 32763356]; Lactic Acid [PMID 30851411]; aldehyde [PMID 25014914]; all-trans-retinoic acid [PMID 21934132]; amphotericin B [PMID 28534445]; aristolochic acid A [PMID 33212167]; arsenite(3-) [PMID 23974009]; benzo[a]pyrene [PMID 27901495]; bisphenol A [PMID 31601247]; butanal [PMID 26079696]; copper(II) sulfate [PMID 19549813]; dorsomorphin [PMID 27188386]; fulvestrant [PMID 31601247]; lead diacetate [PMID 22839698]; methylmercury chloride [PMID 23179753, 26272509, 27188386]; nickel atom [PMID 25583101]; nickel sulfate [PMID 22714537]; pentanal [PMID 26079696]; propanal [PMID 26079696]; quercetin [PMID 21632981]; rotenone [PMID 29955902]; sodium arsenite [PMID 22714537].
TMEM255A is affected by trichostatin A [PMID 24935251, 26272509, 27188386]; triclosan [PMID 30510588]; tris(2-butoxyethyl) phosphate [PMID 29024780]; urethane [PMID 28818685]; valproic acid [PMID 19101580, 23179753, 24383497, 24935251, 25979313, 26272509 and 3 more].